Organism: Escherichia coli str. K-12 substr. MG1655
Source: RegPrecise 3
Regulator type: RNA regulatory element
Size: 5 genes in 1 operons
Method: comparative genomics reconstruction; positions are relative to the first gene's start codon

Regulated operons:
- moaA-moaB-moaC-moaD-moaE. Element: TAACCACTAAACACT... at -131 (score 86). Genes: moaA (b0781): Molybdenum cofactor biosynthesis protein MoaA; moaB (b0782): Molybdenum cofactor biosynthesis protein MoaB; moaC (b0783): Molybdenum cofactor biosynthesis protein MoaC; moaD (b0784): Molybdopterin synthase small subunit; moaE (b0785): Molybdopterin synthase catalytic subunit.

Regulon: MOCO_RNA_motif regulon
Biological process: Molybdopterin biosynthesis
Effector: Molybdenum
Regulator family: RF01055
Regulog: MOCO_RNA_motif - Enterobacteriales
